MNXR139457: 5-amino-5-deoxy-3-dehydroshikimate hydro-lyase (3-amino-5-hydroxybenzoate-forming)

Reaction: H(+) + 3-amino-5-hydroxybenzoate + H2O = 5-deoxy-5-amino-3-dehydroshikimate
Mass and charge balanced.
Compounds:
- H(+) (MNXM1; mnx:PROTON), H, charge 1, SMILES [H+]
- 3-amino-5-hydroxybenzoate (MNXM6786; chebi:71959), C7H6NO3, charge -1, SMILES NC1=CC(O)=CC(C(=O)[O-])=C1
- H2O (WATER; mnx:WATER), H2O, charge 0, SMILES [H]O[H]
- 5-deoxy-5-amino-3-dehydroshikimate (MNXM5553; chebi:71963), C7H9NO4, charge 0, SMILES [NH3+][C@@H]1CC(C(=O)[O-])=CC(=O)[C@H]1O
EC numbers: 4.2.1.144 (3-amino-5-hydroxybenzoate synthase)

The same reaction in each source database:
- KEGG R06595 (5-amino-5-deoxy-3-dehydroshikimate hydro-lyase (3-amino-5-hydroxybenzoate-forming)): 5-Amino-5-deoxy-3-dehydroshikimate <=> 3-Amino-5-hydroxybenzoate + H2O
- MetaCyc RXN-9587: 5-amino-5-deoxy-3-dehydroshikimate => H+ + 3-amino-5-hydroxybenzoate + H2O
- Rhea 35771: 5-deoxy-5-amino-3-dehydroshikimate = 3-amino-5-hydroxybenzoate + H2O + H(+)
- ModelSEED rxn04448 (R06595; 5-amino-5-deoxy-3-dehydroshikimate hydro-lyase (3-amino-5-hydroxybenzoate-forming)): AminoDHS = H2O + H+ + AHBA
